MNXR161716: Phospholipid: diacylglycerol acyltransferase (14:0/20:5(5Z,8Z,11Z,14Z,17Z)/16:0)

Reaction: 1,2-Diacyl-sn-glycerol(14:0/20:5(5Z,8Z,11Z,14Z,17Z)) (MNXM1091508) + 1,2-dihexadecanoyl-sn-glycero-3-phosphoethanolamine (MNXM32178) = Triacylglycerol (14:0/20:5(5Z,8Z,11Z,14Z,17Z)/16:0) (MNXM1094163) + 1-hexadecanoyl-sn-glycero-3-phosphoethanolamine (MNXM32511)
Not balanced or not checked.

The same reaction in each source database:
- BiGG PLDAGAT_MYRS_EPA_PALM_PE_10_c (Phospholipid: diacylglycerol acyltransferase (14:0/20:5(5Z,8Z,11Z,14Z,17Z)/16:0)): 1-Acyl-sn-glycero-3-phosphoethanolamine (n-C16:0) + Triacylglycerol (14:0/20:5(5Z,8Z,11Z,14Z,17Z)/16:0) = Phosphatidylethanolamine (dihexadecanoyl, n-C16:0) + 1,2-Diacyl-sn-glycerol(14:0/20:5(5Z,8Z,11Z,14Z,17Z))
